Data on one enzyme class from the literature (BRENDA)
Reaction: isovaleryl-CoA + 3 malonyl-CoA = 4 CoA + 3 CO2 + 3-methyl-1-(2,4,6-trihydroxyphenyl)butan-1-one

Reaction and mechanism:
- isovaleryl-CoA + 3 malonyl-CoA = 4 CoA + 3 CO2 + phlorisovalerophenone (Closely related to EC 2.3.1.74, chalcone synthase. The product, 3-methyl-1-(2,4,6-trihydroxyphenyl)butan-1-one, is chloroisovalerophenone. Also acts on isobutyryl-CoA as substrate to give phlorisobutyrophenone. The products are intermediates in the biosynthesis of the bitter alpha-acids in hops, Humulus lupulus); Humulus lupulus [Zuurbier 1998, Paniego 1999]

Natural substrates and products:
- the enzyme is responsible for the biosynthesis of the precursors of alpha-acid and beta-acid; Humulus lupulus [Okada 2001]
- isobutyryl-CoA + 3 malonyl-CoA -> phloroisobutyrophenone + 3 CO2 + 4 CoA (enzyme is involved in formation of the hyperforin skeleton of Hypericum calycinum); Hypericum calycinum [Klingauf 2005]
- isobutyryl-CoA + 3 malonyl-CoA -> phloroisobutyrophenone + 3 CO2 + 4 CoA (product: phloroglucinol derivative, intermediates in the biosynthesis of the hop bitter alpha- and beta-acids); Humulus lupulus [Zuurbier 1998]
- isovaleryl-CoA + malonyl-CoA -> phloroisovalerophenone + CO2 + CoA (product: phloroglucinol derivative, intermediates in the biosynthesis of the hop bitter alpha- and beta-acids); Humulus lupulus [Zuurbier 1998]

Substrates and products:
- the Fragaria vesca bifunctional chalcone synthase enzymes readily catalyze the condensation isovaleryl-Coenzyme A (CoA) and isobutyryl-CoA, with three molecules of malonyl-CoA to form phlorisovalerophenone and phlorisobutyrophenone, respectively, and form naringenin chalcone when 4-coumaroyl-CoA is used as starter molecule; Fragaria vesca [Song 2015]
- isobutyryl-CoA + 3 malonyl-CoA -> phloroisobutyrophenone + 3 CO2 + 4 CoA; Humulus lupulus, Hypericum calycinum, Fragaria vesca [Zuurbier 1998, Paniego 1999, Klingauf 2005, Song 2015]
- isovaleryl-CoA + 3 malonyl-CoA -> phloroisovalerophenone + 3 CO2 + 4 CoA (isovaleryl-CoA is the preferred starter substrate of isoform CHS2-1); Fragaria vesca [Song 2015]
- isovaleryl-CoA + malonyl-CoA -> phloroisovalerophenone + CO2 + CoA; Humulus lupulus, Cannabis sativa [Zuurbier 1998, Paniego 1999, Flores-Sanchez 2008]

KM:
- 0.004 mM for isovaleryl-CoA; Humulus lupulus [Paniego 1999]
- 0.01 mM for isobutyryl-CoA; Humulus lupulus [Paniego 1999]
- 0.033 mM for malonyl-CoA; Humulus lupulus [Paniego 1999]

Specific activity:
- following the activity through the development of the glandular trichomes on the female flowers phlorisovalerophenone synthase shows the highest activity at 21-29 days; Cannabis sativa [Flores-Sanchez 2008]

Function:
- physiological function (suppression of chalcone synthase activity in both transient and stable chalcone synthase-silenced fruit results in a substantial decrease of acylphloroglucinol glucosides and anthocyanins and enhanced levels of volatiles derived from branched-chain amino acids); Fragaria vesca [Song 2015]

Source tissue:
- no expression in leaf and stem; Humulus lupulus [Okada 2001]
- cone (at early, mid, and late stages of development); Humulus lupulus [Castro 2008]
- cone (glandular hairs); Humulus lupulus [Paniego 1999]
- flower (high activity is found in male flowers); Cannabis sativa [Flores-Sanchez 2008]
- fruit; Cannabis sativa [Flores-Sanchez 2008]
- inflorescence (glands); Humulus lupulus [Paniego 1999]
- leaf (at early, mid, and late stages of development); Humulus lupulus [Castro 2008]
- lupulin gland (specifically expressed in); Humulus lupulus [Okada 2001]
- seedling; Cannabis sativa [Flores-Sanchez 2008]
- whole plant; Cannabis sativa [Flores-Sanchez 2008]

Subunits:
- dimer (homodimer, 2 * 45000, SDS-PAGE); Humulus lupulus [Paniego 1999]

Molecular weight:
- 110000 Da (native PAGE of purified VPS); Humulus lupulus [Paniego 1999]
- 45000 Da (homodimer, 2 * 45000, SDS-PAGE); Humulus lupulus [Paniego 1999]

pH optimum:
- 7; Humulus lupulus [Paniego 1999]
- 7 (assay at); Cannabis sativa [Flores-Sanchez 2008]

Temperature optimum:
- 30 °C (assay at); Cannabis sativa [Flores-Sanchez 2008]

Stability:
- low stability; Humulus lupulus [Paniego 1999]

Cloning:
- characterization of the VPS cDNA clone; Humulus lupulus [Paniego 1999]
- expression in Escherichia coli; Humulus lupulus [Okada 2001]

Purification:
- recombinant enzyme; Humulus lupulus [Okada 2001]
- separation of benzophenone synthase, isobutyrophenone synthase, and chalcone synthase activities; Hypericum calycinum [Klingauf 2005]

Application:
- brewing (valerophenone synthase is a key gene in the bitter acid biosynthesis of hop, sequence analysis reveals nine single nucleotide polymorphisms in VPS,understanding variation in the genes of the bitter acid biosynthetic pathway is required to improve the content and quality of bitter acids in hop, real-time quantitative reverse-transcription polymerase chain reaction analysis shows a clear link between VPS expression and bitter acid content); Humulus lupulus [Castro 2008]
- nutrition (cones of the hop plant used in the beer-brewing process); Humulus lupulus [Paniego 1999]
- synthesis (total enzymatic synthesis of acylphloroglucinol glucosides is achieved by co-incubation of recombinant dual functional chalcone/valerophenone synthase and UGT71K3 proteins with essential coenzyme A esters and UDP-glucose. Proteins UGT71K3a/b catalyze the glucosylation of diverse hydroxycoumarins, naphthols and flavonoids, enzymatically synthesized acylphloroglucinol aglycones and pelargonidin); Fragaria x ananassa [Song 2016]

Enzyme: EC 2.3.1.156: phloroisovalerophenone synthase.
Class: Transferases > Acyltransferases > Transferring groups other than aminoacyl groups
Synonyms: 3-methyl-1-(trihydroxyphenyl)butan-1-one synthase, bifunctional chalcone/(iso)valerophenone synthase, CHS2-1, phlorisovalerophenone synthase, valerophenone synthase, VPS
MetaCyc pathways: adlupulone and adhumulone biosynthesis; colupulone and cohumulone biosynthesis; hyperforin and adhyperforin biosynthesis; lupulone and humulone biosynthesis
Protein:
- Hypericum calycinum, Cannabis sativa, Fragaria x ananassa, Fragaria vesca [Klingauf 2005, Flores-Sanchez 2008, Song 2016, Song 2015]
- hop; Humulus lupulus [Zuurbier 1998, Paniego 1999]
- VPS (B3GEA8), VPS (B3GEA9), VPS (B3GEB0), VPS (B3GEB1), VPS (B3GEB2), VPS (B3GEB3), VPS (B3GEB4), VPS (B3GEB5), VPS (B3GEB6), VPS (O80400) (VPS (B3GEA8): variety Cluster; VPS (B3GEA9): variety Golding; VPS (B3GEB0): variety Eastern Gold; VPS (B3GEB1): variety Nugget; VPS (B3GEB2): variety Opal; VPS (B3GEB3): variety Ember; VPS (B3GEB4): variety J78; VPS (B3GEB5): variety Saaz x; VPS (B3GEB6): variety Cascade; VPS (B3GEB6): variety Symphony; VPS (O80400): variety AB047593; VPS (O80400): variety Hallertau mf); Humulus lupulus [Castro 2008]
- VPS (O80400); Humulus lupulus [Okada 2001]
Names used:
- bifunctional chalcone/(iso)valerophenone synthase; Fragaria x ananassa [Song 2016]
- CHS2-1 (bifunctional chalcone/(iso)valerophenone synthase); Fragaria vesca [Song 2015]
- phlorisovalerophenone synthase; Cannabis sativa [Flores-Sanchez 2008]
- valerophenone synthase; Humulus lupulus [Okada 2001, Castro 2008]
- VPS; Humulus lupulus, Cannabis sativa [Zuurbier 1998, Paniego 1999, Castro 2008, Flores-Sanchez 2008]

References:
[Zuurbier 1998] Zuurbier, K.W.M.; Leser, J.; Berger, T.; Hofte, A.J.P.; Schroder, G.; Verpoorte, R.; Schroder, J. 4-Hydroxy-2-pyrone formation by chalcone and stilbene synthase with nonphysiological substrates (1998), Phytochemistry, 49, 1945-1951.
[Paniego 1999] Paniego, N.B.; Zuurbier, K.W.M.; Fung, S.Y.; Van der Heijden, R.; Scheffer, J.J.C.; Verpoorte, R. Phlorisovalerophenone synthase, a novel polyketide synthase from hop (Humulus lupulus L.) cones (1999), Eur. J. Biochem., 262, 612-616.
[Okada 2001] Okada, Y.; Ito, K. Cloning and analysis of valerophenone synthase gene expressed specifically in lupulin gland of hop (Humulus lupulus L.) (2001), Biosci. Biotechnol. Biochem., 65, 150-155.
[Klingauf 2005] Klingauf, P.; Beuerle, T.; Mellenthin, A.; El-Moghazy, S.A.; Boubakir, Z.; Beerhues, L. Biosynthesis of the hyperforin skeleton in Hypericum calycinum cell cultures (2005), Phytochemistry, 66, 139-145.
[Castro 2008] Castro, C.B.; Whittock, L.D.; Whittock, S.P.; Leggett, G.; Koutoulis, A. DNA sequence and expression variation of hop (Humulus lupulus) valerophenone synthase (VPS), a key gene in bitter acid biosynthesis (2008), Ann. Bot., 102, 265-273.
[Flores-Sanchez 2008] Flores-Sanchez, I.J.; Verpoorte, R. PKS activities and biosynthesis of cannabinoids and flavonoids in Cannabis sativa L. plants (2008), Plant Cell Physiol., 49, 1767-1782.
[Song 2016] Song, C.; Zhao, S.; Hong, X.; Liu, J.; Schulenburg, K.; Schwab, W. A UDP-glucosyltransferase functions in both acylphloroglucinol glucoside and anthocyanin biosynthesis in strawberry (Fragaria x ananassa) (2016), Plant J., 85, 730-742.
[Song 2015] Song, C.; Ring, L.; Hoffmann, T.; Huang, F.C.; Slovin, J.; Schwab, W. Acylphloroglucinol biosynthesis in strawberry fruit (2015), Plant Physiol., 169, 1656-1670.